# Isodrin
KEGG compound C18961

Properties:
* Formula: C12H8Cl6
* Exact mass: 361.8757
* Mol weight: 364.9099

Classification:
* Pesticides > Obsolete pesticides > Insecticides > Organochlorine insecticides

Cross-references:
* CAS: 465-73-6
* PubChem: 124489633
* ChEBI: 82100
